One subsystem of iCBG21FR (BioModels MODEL2102050001), a genome-scale metabolic model of Corynebacterium glutamicum ATCC 13032: 21 reactions and 15 genes.

1. Aminobutyraldehyde dehydrogenase, EC 1.2.1.3, 1.2.1.-, 1.2.1.19
   4-Aminobutanal + H2O + Nicotinamide adenine dinucleotide -> 4-Aminobutanoate + Nicotinamide adenine dinucleotide - reduced + 2 H+  (cytosol)
   Genes: lcl_NC_006958_1_prot_WP_011013661_1_441 or lcl_NC_006958_1_prot_WP_011013720_1_527 or lcl_NC_006958_1_prot_WP_011015295_1_2545

2. Aldehyde dehydrogenase  formaldehyde  NAD, EC 1.2.1.46
   Nicotinamide adenine dinucleotide + H2O + Formaldehyde -> Nicotinamide adenine dinucleotide - reduced + 2 H+ + Formate  (cytosol)
   Genes: lcl_NC_006958_1_prot_WP_003863269_1_315 or lcl_NC_006958_1_prot_WP_011013571_1_326 or lcl_NC_006958_1_prot_WP_011013720_1_527 or lcl_NC_006958_1_prot_WP_011015295_1_2545

3. Aldehyde dehydrogenase (acetaldehyde, NAD), EC 1.2.1.5, 1.2.1.3
   Nicotinamide adenine dinucleotide + H2O + Acetaldehyde -> Nicotinamide adenine dinucleotide - reduced + Acetate + 2 H+  (cytosol)
   Genes: lcl_NC_006958_1_prot_WP_011013720_1_527 or lcl_NC_006958_1_prot_WP_011015295_1_2545 or lcl_NC_006958_1_prot_WP_011015386_1_2669 or lcl_NC_006958_1_prot_WP_011265946_1_2345

4. Aldehyde dehydrogenase (acetaldehyde, NADP), EC 1.2.1.5, 1.2.1.4, 1.2.1.-
   H2O + Acetaldehyde + Nicotinamide adenine dinucleotide phosphate -> Acetate + Nicotinamide adenine dinucleotide phosphate - reduced + 2 H+  (cytosol)
   Genes: lcl_NC_006958_1_prot_WP_011013720_1_527 or lcl_NC_006958_1_prot_WP_011015386_1_2669

5. Aldehyde dehydrogenase  propanal  NAD
   H2O + Nicotinamide adenine dinucleotide + Propanal -> Nicotinamide adenine dinucleotide - reduced + Propionate (n-C3:0) + 2 H+  (cytosol)
   Genes: lcl_NC_006958_1_prot_WP_011013720_1_527 or lcl_NC_006958_1_prot_WP_011015295_1_2545

6. Aldehyde dehydrogenase  aminoacetaldehyde  NAD
   Aminoacetaldehyde + Nicotinamide adenine dinucleotide + H2O -> Nicotinamide adenine dinucleotide - reduced + H+ + Glycine  (cytosol)
   Genes: lcl_NC_006958_1_prot_WP_011013720_1_527 or lcl_NC_006958_1_prot_WP_011015295_1_2545

7. Aldehyde dehydrogenase (butanal, NAD)
   H2O + Nicotinamide adenine dinucleotide + Butanal -> Nicotinamide adenine dinucleotide - reduced + 2 H+ + Butyrate (n-C4:0)  (cytosol)
   Genes: lcl_NC_006958_1_prot_WP_011013720_1_527 or lcl_NC_006958_1_prot_WP_011015295_1_2545

8. Aldehyde dehydrogenase  hexanal  NAD, EC 1.2.1.5, 1.2.1.36, 1.2.1.3, 1.2.1.48
   Nicotinamide adenine dinucleotide + H2O + Hexanal -> Nicotinamide adenine dinucleotide - reduced + 2 H+ + Hexanoate (n-C6:0)  (cytosol)
   Genes: lcl_NC_006958_1_prot_WP_011013720_1_527 or lcl_NC_006958_1_prot_WP_011015295_1_2545

9. Betaine-aldehyde dehydrogenase, EC 1.2.1.8
   Nicotinamide adenine dinucleotide + H2O + Betaine aldehyde -> Nicotinamide adenine dinucleotide - reduced + 2 H+ + Glycine betaine  (cytosol)
   Genes: lcl_NC_006958_1_prot_WP_011013720_1_527

10. Betaine-aldehyde dehydrogenase, EC 1.2.1.8
   H2O + Betaine aldehyde + Nicotinamide adenine dinucleotide phosphate -> 2 H+ + Nicotinamide adenine dinucleotide phosphate - reduced + Glycine betaine  (cytosol)
   Genes: lcl_NC_006958_1_prot_WP_011013720_1_527

11. Cytosine deaminase, EC 3.5.4.1
   H2O + H+ + Cytosine -> Uracil + Ammonium  (cytosol)
   Genes: lcl_NC_006958_1_prot_WP_003855650_1_228 or lcl_NC_006958_1_prot_WP_011013369_1_77

12. Glutamate-5-semialdehyde dehydrogenase, EC 1.2.1.41
   H+ + L-Glutamate 5-phosphate + Nicotinamide adenine dinucleotide phosphate - reduced -> L-Glutamate 5-semialdehyde + Phosphate + Nicotinamide adenine dinucleotide phosphate  (cytosol)
   Genes: lcl_NC_006958_1_prot_WP_003859321_1_2237

13. Glutamate 5 semialdehyde dehydrogenase, EC 1.2.1.41
   Nicotinamide adenine dinucleotide - reduced + L-Glutamate 5-phosphate + H+ -> Nicotinamide adenine dinucleotide + Phosphate + L-Glutamate 5-semialdehyde  (cytosol)
   Genes: lcl_NC_006958_1_prot_WP_003859321_1_2237

14. Glycolaldehyde dehydrogenase, EC 1.2.1.21
   Glycolaldehyde + H2O + Nicotinamide adenine dinucleotide -> Nicotinamide adenine dinucleotide - reduced + 2 H+ + Glycolate  (cytosol)
   Genes: lcl_NC_006958_1_prot_WP_011013720_1_527 or lcl_NC_006958_1_prot_WP_011015295_1_2545

15. Glyoxylate oxidase
   Glyoxylate + H2O + Nicotinamide adenine dinucleotide -> Nicotinamide adenine dinucleotide - reduced + 2 H+ + Oxalate  (cytosol)
   Genes: lcl_NC_006958_1_prot_WP_011013720_1_527 or lcl_NC_006958_1_prot_WP_011015295_1_2545 or lcl_NC_006958_1_prot_WP_011015386_1_2669

16. D-Glyceraldehyde dehydrogenase, EC 1.2.1.3
   D-Glyceraldehyde + Nicotinamide adenine dinucleotide + H2O -> (R)-Glycerate + Nicotinamide adenine dinucleotide - reduced + 2 H+  (cytosol)
   Genes: lcl_NC_006958_1_prot_WP_011013720_1_527 or lcl_NC_006958_1_prot_WP_011015295_1_2545 or lcl_NC_006958_1_prot_WP_011015386_1_2669

17. Lactaldehyde dehydrogenase, EC 1.2.1.22
   L-Lactaldehyde + Nicotinamide adenine dinucleotide + H2O -> Nicotinamide adenine dinucleotide - reduced + 2 H+ + L-Lactate  (cytosol)
   Genes: lcl_NC_006958_1_prot_WP_011013720_1_527 or lcl_NC_006958_1_prot_WP_011015295_1_2545 or lcl_NC_006958_1_prot_WP_011015386_1_2669

18. Pyrroline-5-carboxylate reductase, EC 1.5.1.2
   2 H+ + 1-Pyrroline-5-carboxylate + Nicotinamide adenine dinucleotide phosphate - reduced -> L-Proline + Nicotinamide adenine dinucleotide phosphate  (cytosol)
   Genes: lcl_NC_006958_1_prot_WP_003855505_1_400

19. Pyrroline-5-carboxylate reductase(nadh), EC 1.5.1.2, 1.5.99.8
   Nicotinamide adenine dinucleotide - reduced + 2 H+ + 1-Pyrroline-5-carboxylate -> L-Proline + Nicotinamide adenine dinucleotide  (cytosol)
   Genes: lcl_NC_006958_1_prot_WP_003855505_1_400

20. Spermidine synthase, EC 2.5.1.16
   S-Adenosylmethioninamine + Putrescine -> 5-Methylthioadenosine + H+ + Spermidine  (cytosol)
   Genes: lcl_NC_006958_1_prot_WP_003862946_1_2576 or lcl_NC_006958_1_prot_WP_011014223_1_1201

21. Succinate-semialdehyde dehydrogenase (NADP), EC 1.2.1.79, 1.2.1.16
   H2O + Nicotinamide adenine dinucleotide phosphate + Succinic semialdehyde -> Succinate + 2 H+ + Nicotinamide adenine dinucleotide phosphate - reduced  (cytosol)
   Genes: lcl_NC_006958_1_prot_WP_011013348_1_51 or lcl_NC_006958_1_prot_WP_011013720_1_527 or lcl_NC_006958_1_prot_WP_011015326_1_2588

Subsystem: G cgb00330